Insulin/iGF-1 signaling pathway is conserved across phylogeny
InAKTivation of insulin/IGF-1 signaling by dephosphorylation. Sri Devi Narasimhan, et al. Cell Cycle. ;8(23):3878-3884. PMC3109867, F1

the insulin/iGF-1 signaling pathway is conserved across phylogeny.

Automatic matches of the figure's words to Homo sapiens gene names (unchecked): IGF1, PTEN, PDK1, SGK1, AKT2
